Aspartate carbamoyltransferase (gene PYRB, UniProt A6L5J9, HMDBP12496); also called Aspartate transcarbamylase, ATCase

Organism: Phocaeicola vulgatus ATCC 8482
EC: 2.1.3.2
Domains: OTCace (PF00185), OTCace_N (PF02729)

Associated metabolites:
Carbamoyl

Pathways:
Alanine, aspartate and glutamate metabolism (map00250); Biosynthesis of cofactors (map01240); Pyrimidine metabolism (map00240); UMP biosynthesis via de novo pathway

Gene Ontology:
Biological process: cellular amino acid metabolic process; 'de novo' pyrimidine nucleobase biosynthetic process; 'de novo' UMP biosynthetic process
Molecular function: amino acid binding; aspartate carbamoyltransferase activity

References:
PMID 17579514